Glycan: Type II B antigen
KEGG glycan G00052
Also called: (Gal)3 (Glc)1 (GlcNAc)1 (LFuc)1 (Cer)1

## Properties
* Mass: 997.9 (Cer)
* Composition: (Gal)3 (Glc)1 (GlcNAc)1 (LFuc)1 (Cer)1

## Pathways
* Glycosphingolipid biosynthesis - lacto and neolacto series (map00601)
* Metabolic pathways (map01100)
* Malaria (map05144)

## Networks
* Blood group carbohydrate antigen biosynthesis (nt06035)

## Classification
* Lipids > SP  Sphingolipids > SP05 Neutral glycosphingolipids > SP0505 Galbeta1-4GlcNAcbeta1-3Galbeta1-4Glc- (Neolacto series)
* Blood groups and carbohydrate antigens [br08110.html] > ABO blood group
* Glycan epitopes [br08111.html]

## Comment
* Same as: C22472

## Cross-references
* CCSD
* GlyTouCan: G77593JU
* LIPIDMAPS: LMSP0505AE00
* JCGGDB: JCGG-STR009051
* LipidBank: GSG1172
* GlycoEpitope: EP0262
